Curated chemical-gene interactions, Comparative Toxicogenomics Database (part 19 of 50)
Organism: Mus musculus

- MGLL protein affects the reaction [the compound affects the secretion of IL6 protein] (PMID 30301768)
- [Midazolam co-treated with the compound] affects the expression of IL6 mRNA (PMID 37330271)
- Mifepristone inhibits the reaction [ciglitazone inhibits the reaction [the compound results in increased expression of IL6 mRNA]] (PMID 15684043)
- Mifepristone inhibits the reaction [Dexamethasone inhibits the reaction [the compound results in increased expression of IL6 mRNA]] (PMID 15684043)
- Mifepristone inhibits the reaction [Rosiglitazone inhibits the reaction [the compound results in increased expression of IL6 mRNA]] (PMID 15684043)
- MIR141 inhibits the reaction [the compound results in increased expression of IL6 protein] (PMID 34289745)
- MIR483 mRNA promotes the reaction [the compound results in increased expression of and results in increased secretion of IL6 protein] (PMID 32062619)
- MIR483 mRNA promotes the reaction [the compound results in increased expression of IL6 mRNA] (PMID 32062619)
- MIR669N mRNA promotes the reaction [the compound results in increased expression of IL6 protein] (PMID 26807181)
- MIR669N mRNA promotes the reaction [the compound results in increased secretion of IL6 protein] (PMID 26807181)
- [MIR669N mRNA results in decreased expression of SENP6 protein] promotes the reaction [the compound results in increased secretion of IL6 protein] (PMID 26807181)
- MIR99B mRNA affects the reaction [the compound results in increased expression of IL6 protein] (PMID 33109608)
- MIR99B mRNA affects the reaction [RELA protein affects the reaction [the compound results in increased expression of IL6 protein]] (PMID 33109608)
- MJN110 affects the reaction [the compound affects the secretion of IL6 protein] (PMID 30301768)
- MK615 extract inhibits the reaction [the compound results in increased secretion of IL6 protein] (PMID 1970628)
- MK-886 promotes the reaction [the compound results in increased secretion of IL6 protein] (PMID 19896470)
- [Monocrotaline co-treated with the compound] results in increased secretion of IL6 protein (PMID 21327618)
- morin inhibits the reaction [[the compound co-treated with Thioglycolates] results in increased expression of IL6 mRNA] (PMID 22698256)
- morin inhibits the reaction [the compound results in increased expression of IL6 mRNA] (PMID 22698256)
- morroniside inhibits the reaction [the compound results in increased expression of IL6 mRNA] (PMID 35279615)
- MRS 2211 inhibits the reaction [the compound results in increased expression of IL6 protein] (PMID 24849676)
- MYD88 protein affects the reaction [[TNFAIP3 gene mutant form results in increased susceptibility to the compound] which results in increased secretion of IL6 protein] (PMID 24453940)
- myxothiazol inhibits the reaction [Sodium Chloride inhibits the reaction [the compound results in increased expression of IL6 mRNA]] (PMID 23867654)
- N-(2-cyclohexyloxy-4-nitrophenyl)methanesulfonamide inhibits the reaction [deoxynivalenol promotes the reaction [the compound results in increased expression of IL6 protein]] (PMID 12649040)
- N'-(2-phenylallyl)hydrazine inhibits the reaction [the compound results in increased expression of IL6 protein] (PMID 16081681)
- narciclasine inhibits the reaction [the compound results in increased expression of IL6 mRNA] (PMID 30738987)
- naringin inhibits the reaction [the compound results in increased expression of IL6 mRNA] (PMID 16137700)
- N-bromotaurine inhibits the reaction [the compound results in increased secretion of IL6 protein] (PMID 15723204)
- N-chlorotaurine inhibits the reaction [the compound results in increased secretion of IL6 protein] (PMID 15723204)
- NCL protein inhibits the reaction [the compound results in increased expression of IL6 mRNA] (PMID 21309717)
- NCL protein inhibits the reaction [the compound results in increased expression of IL6 protein] (PMID 21309717)
- NEAT1 affects the reaction [the compound results in increased expression of IL6 protein] (PMID 34687491)
- NFE2L2 protein affects the reaction [the compound results in increased expression of IL6 mRNA] (PMID 21382476)
- NFIL3 protein affects the reaction [jujuboside A affects the reaction [[Midazolam co-treated with the compound] affects the expression of IL6 mRNA]] (PMID 37330271)
- NHLH1 protein promotes the reaction [the compound results in increased expression of IL6 protein] (PMID 21131441)
- Niclosamide inhibits the reaction [the compound results in increased secretion of IL6 protein] (PMID 24561310)
- Nicotine inhibits the reaction [the compound results in increased expression of IL6 mRNA] (PMID 22093924)
- nimesulide inhibits the reaction [the compound results in increased expression of IL6 mRNA] (PMID 19931610)
- nitazoxanide inhibits the reaction [the compound results in increased expression of IL6 mRNA] (PMID 38663798)
- Nocodazole inhibits the reaction [the compound results in increased expression of IL6 mRNA] (PMID 33377310)
- Nocodazole inhibits the reaction [the compound results in increased expression of IL6 protein] (PMID 33377310)
- nonylphenol inhibits the reaction [the compound results in increased expression of IL6 protein] (PMID 28168795)
- NOTCH1 protein affects the reaction [the compound results in increased expression of IL6 mRNA] (PMID 18449946)
- notoginsenoside R1 inhibits the reaction [the compound results in increased expression of IL6 mRNA] (PMID 23170834)
- notoginsenoside R1 inhibits the reaction [the compound results in increased expression of IL6 protein] (PMID 23170834)
- NOX4 protein affects the reaction [the compound results in increased expression of IL6 protein] (PMID 36762617)
- N-(oxo-5,6-dihydrophenanthridin-2-yl)-N,N-dimethylacetamide hydrochloride inhibits the reaction [the compound results in increased expression of IL6 protein] (PMID 11818323)
- NR1H4 gene mutant form promotes the reaction [the compound results in increased expression of IL6 mRNA] (PMID 22135065)
- nuciferine inhibits the reaction [the compound results in increased expression of IL6 mRNA] (PMID 29311940)
- nuciferine inhibits the reaction [the compound results in increased secretion of IL6 protein] (PMID 29311940)
- oxymatrine inhibits the reaction [the compound results in increased expression of IL6 mRNA] (PMID 23568217)
- P2RY13 mutant form inhibits the reaction [the compound results in increased expression of IL6 protein] (PMID 24849676)
- P2RY6 gene affects the reaction [Uridine Diphosphate promotes the reaction [the compound results in increased secretion of IL6 protein]] (PMID 18523137)
- palmatine inhibits the reaction [the compound results in increased expression of IL6 protein] (PMID 36169195, 37815058)
- palmatine inhibits the reaction [the compound results in increased secretion of IL6 protein] (PMID 35997646)
- panaxytriol inhibits the reaction [the compound results in increased expression of IL6 mRNA] (PMID 33602508)
- PARP1 protein affects the reaction [the compound results in increased expression of IL6 protein] (PMID 11818323)
- patchouli alcohol inhibits the reaction [the compound results in increased expression of IL6 mRNA] (PMID 23348408)
- patchouli alcohol inhibits the reaction [the compound results in increased expression of IL6 protein] (PMID 23348408)
- PCB 180 inhibits the reaction [the compound results in increased expression of IL6 mRNA] (PMID 26141388)
- PCB 180 inhibits the reaction [the compound results in increased secretion of IL6 protein] (PMID 26141388)
- Pentoxifylline inhibits the reaction [the compound results in increased expression of IL6 mRNA] (PMID 15711975)
- Pentoxifylline inhibits the reaction [the compound results in increased expression of IL6 protein] (PMID 15711975)
- Pertussis Toxin promotes the reaction [the compound results in increased expression of IL6 protein] (PMID 21255617)
- PF 3845 inhibits the reaction [the compound results in increased expression of IL6 mRNA] (PMID 31121907)
- phenethyl isothiocyanate inhibits the reaction [the compound results in increased expression of IL6 mRNA] (PMID 20423518)
- phlorofucofuroeckol A inhibits the reaction [the compound results in increased secretion of IL6 protein] (PMID 21963823)
- phosphatidylinositol dimannoside analog inhibits the reaction [[the compound co-treated with Thioglycolates] results in increased expression of IL6 protein] (PMID 21936536)
- phosphatidylinositol dimannoside analog promotes the reaction [[the compound co-treated with Thioglycolates] results in increased expression of IL6 protein] (PMID 21936536)
- PIAS1 protein inhibits the reaction [MIR483 mRNA promotes the reaction [the compound results in increased expression of and results in increased secretion of IL6 protein]] (PMID 32062619)
- PIAS1 protein inhibits the reaction [MIR483 mRNA promotes the reaction [the compound results in increased expression of IL6 mRNA]] (PMID 32062619)
- [picropodophyllin co-treated with the compound] results in increased expression of IL6 mRNA (PMID 21371294)
- pirinixic acid inhibits the reaction [the compound results in increased expression of IL6 mRNA] (PMID 21300114)
- pitavastatin inhibits the reaction [the compound results in increased expression of IL6 mRNA] (PMID 18323514)
- pitavastatin inhibits the reaction [the compound results in increased secretion of IL6 protein] (PMID 18323514)
- Plant Extracts inhibits the reaction [the compound results in increased expression of IL6] (PMID 16393471)
- Plant Extracts inhibits the reaction [the compound results in increased expression of IL6 mRNA] (PMID 19332304, 21989142, 23246826)
- Plant Extracts inhibits the reaction [the compound results in increased expression of IL6 protein] (PMID 23246826)
- Plant Extracts inhibits the reaction [[the compound results in increased expression of IL6 protein] which results in increased chemical synthesis of Nitric Oxide] (PMID 20708382)
- Plant Extracts inhibits the reaction [the compound results in increased secretion of IL6 protein] (PMID 21465277)
- Plant Oils inhibits the reaction [the compound results in increased expression of IL6 mRNA] (PMID 28906110)
- Plant Oils inhibits the reaction [the compound results in increased expression of IL6 protein] (PMID 28906110)
- Plant Oils inhibits the reaction [the compound results in increased secretion of IL6 protein] (PMID 31152059)
- PNU-282987 inhibits the reaction [the compound results in increased expression of IL6 mRNA] (PMID 35323499)
- Polyethylene analog inhibits the reaction [the compound results in increased secretion of IL6 protein] (PMID 10602080)
- Polymyxin B inhibits the reaction [the compound results in increased expression of IL6 mRNA] (PMID 12185005)
- Polymyxin B inhibits the reaction [the compound results in increased expression of IL6 protein] (PMID 31442584)
- Polysaccharides inhibits the reaction [the compound results in increased expression of IL6 protein] (PMID 21322561)
- Polystyrenes promotes the reaction [the compound results in increased expression of IL6 mRNA] (PMID 35833596)
- Polystyrenes promotes the reaction [the compound results in increased expression of IL6 protein] (PMID 35833596)
- poncirin analog inhibits the reaction [the compound results in increased expression of IL6 mRNA] (PMID 17666859)
- poncirin analog inhibits the reaction [the compound results in increased expression of IL6 protein] (PMID 17666859)
- PPARG protein affects the reaction [the compound results in increased expression of IL6 mRNA] (PMID 28428136)
- PPARG protein affects the reaction [the compound results in increased expression of IL6 protein] (PMID 28428136)
- praeruptorin C inhibits the reaction [the compound results in increased expression of IL6 mRNA] (PMID 22083490)
- praeruptorin C inhibits the reaction [the compound results in increased expression of IL6 protein] (PMID 22083490)
- praeruptorin E inhibits the reaction [the compound results in increased expression of IL6 mRNA] (PMID 22083490)
- praeruptorin E inhibits the reaction [the compound results in increased expression of IL6 protein] (PMID 22083490)
- Pravastatin inhibits the reaction [the compound results in increased expression of IL6 mRNA] (PMID 18323514)
- Pravastatin inhibits the reaction [the compound results in increased secretion of IL6 protein] (PMID 18323514)
- Pravastatin promotes the reaction [[the compound co-treated with TNF] results in increased expression of IL6 protein] (PMID 17729120)
- PRDM1 protein inhibits the reaction [the compound results in increased expression of IL6 mRNA] (PMID 33109608)
- prim-O-glucosylcimifugin inhibits the reaction [the compound results in increased expression of IL6 protein] (PMID 28839360)
- PRMT1 gene mutant form promotes the reaction [the compound results in increased expression of IL6 mRNA] (PMID 21957146)
- PRMT2 gene mutant form promotes the reaction [the compound results in increased expression of IL6 protein] (PMID 21957146)
- PRMT2 gene mutant form promotes the reaction [the compound results in increased secretion of IL6 protein] (PMID 21957146)
- [procyanidin B3 co-treated with Eicosapentaenoic Acid] inhibits the reaction [the compound results in increased expression of IL6 mRNA] (PMID 22169119)
- prolinedithiocarbamate inhibits the reaction [the compound results in increased expression of IL6 protein] (PMID 29906494)
- Propanil inhibits the reaction [the compound results in increased expression of IL6 mRNA] (PMID 9201266, 9221836)
- Propanil inhibits the reaction [the compound results in increased expression of IL6 protein] (PMID 9221836)
- Propofol inhibits the reaction [the compound results in increased expression of IL6 mRNA] (PMID 21307008)
- Propofol inhibits the reaction [the compound results in increased expression of IL6 protein] (PMID 21307008)
- [protosappanin A co-treated with MYH6 protein modified form co-treated with the compound] affects the secretion of IL6 protein (PMID 31078745)
- protosappanin A inhibits the reaction [the compound results in increased expression of IL6 mRNA] (PMID 28991528)
- PTEN gene mutant form inhibits the reaction [the compound results in increased expression of IL6 protein] (PMID 27022031)
- PTEN gene mutant form promotes the reaction [the compound results in increased expression of IL6 protein] (PMID 27022031)
- pterostilbene inhibits the reaction [[the compound co-treated with Thioglycolates] results in increased expression of IL6 mRNA] (PMID 22698256)
- pterostilbene inhibits the reaction [the compound results in increased expression of IL6 mRNA] (PMID 22698256)
- PTGDR protein promotes the reaction [[the compound results in increased abundance of Prostaglandin D2] which results in increased expression of IL6 protein] (PMID 21166666)
- PTPN1 protein promotes the reaction [[Ethanol co-treated with the compound] results in increased expression of IL6 mRNA] (PMID 31711802)
- PTPN1 protein promotes the reaction [[Ethanol co-treated with the compound] results in increased expression of IL6 protein] (PMID 31711802)
- PTPN6 protein promotes the reaction [the compound results in increased expression of IL6 mRNA] (PMID 21422245)
- PTPN6 protein promotes the reaction [the compound results in increased expression of IL6 protein] (PMID 21422245)
- pyrazolanthrone inhibits the reaction [the compound results in increased expression of IL6 mRNA] (PMID 20712904)
- pyrazolanthrone inhibits the reaction [the compound results in increased expression of IL6 protein] (PMID 29906494)
- pyrazole analog inhibits the reaction [the compound results in increased expression of IL6 protein] (PMID 33094891)
- quercetin 3-O-(2''-galloyl)glucopyranoside inhibits the reaction [the compound results in increased expression of IL6 mRNA] (PMID 17855110)
- quercetin 3-O-(2''-galloyl)glucopyranoside inhibits the reaction [the compound results in increased secretion of IL6 protein] (PMID 17855110)
- [Quercetin co-treated with the compound] affects the expression of IL6 mRNA (PMID 20579867)
- [Quercetin co-treated with the compound] results in decreased expression of IL6 mRNA (PMID 38823456)
- [Quercetin co-treated with the compound] results in decreased expression of IL6 protein (PMID 38823456)
- Quercetin inhibits the reaction [[the compound co-treated with Thioglycolates] results in increased expression of IL6 mRNA] (PMID 22698256)
- Quercetin inhibits the reaction [the compound results in increased expression of IL6 mRNA] (PMID 12619901, 22185406, 22210036)
- Quercetin inhibits the reaction [the compound results in increased expression of IL6 protein] (PMID 37880698)
- Quercetin inhibits the reaction [the compound results in increased secretion of IL6 protein] (PMID 15630180, 23735482)
- Raloxifene Hydrochloride inhibits the reaction [the compound results in increased secretion of IL6 mRNA] (PMID 15953991)
- Raloxifene Hydrochloride inhibits the reaction [the compound results in increased secretion of IL6 protein] (PMID 15953991)
- RELA protein affects the reaction [the compound results in increased expression of IL6 protein] (PMID 33109608)
- resolvin D1 inhibits the reaction [the compound results in increased secretion of IL6 protein] (PMID 21724996)
- resolvin D2 inhibits the reaction [the compound results in increased secretion of IL6 protein] (PMID 21724996)
- Resveratrol inhibits the reaction [[the compound co-treated with Thioglycolates] results in increased expression of IL6 mRNA] (PMID 22698256)
- Resveratrol inhibits the reaction [the compound results in increased expression of IL6] (PMID 19689081)
- Resveratrol inhibits the reaction [the compound results in increased expression of IL6 mRNA] (PMID 20188786, 20712904, 22698256)
- Resveratrol inhibits the reaction [the compound results in increased expression of IL6 protein] (PMID 20188786, 20712904)
- Resveratrol inhibits the reaction [the compound results in increased secretion of IL6 protein] (PMID 22118570, 23973301, 24771768)
- RHBDF2 affects the reaction [4-hydroxyisoleucine inhibits the reaction [the compound results in increased secretion of IL6 protein]] (PMID 33298044)
- rhein inhibits the reaction [the compound results in increased expression of IL6 protein] (PMID 26784856)
- rhoifolin inhibits the reaction [the compound results in increased secretion of IL6 protein] (PMID 32617861)
- ridaifen-B inhibits the reaction [the compound results in increased expression of IL6 protein] (PMID 29906493)
- RNF31 protein affects the reaction [[the compound co-treated with Galactose] results in increased expression of IL6 protein] (PMID 34416243)
- Rosiglitazone inhibits the reaction [the compound results in increased expression of IL6 mRNA] (PMID 15684043)
- Rosiglitazone inhibits the reaction [the compound results in increased secretion of IL6 protein] (PMID 15684043)
- Rotenone inhibits the reaction [the compound results in increased expression of IL6 protein] (PMID 29906494)
- Rotenone inhibits the reaction [Mannitol inhibits the reaction [the compound results in increased expression of IL6 protein]] (PMID 23867654)
- Rotenone inhibits the reaction [Sodium Chloride inhibits the reaction [the compound promotes the reaction [NFAT5 protein binds to IL6 promoter]]] (PMID 23867654)
- Rotenone inhibits the reaction [Sodium Chloride inhibits the reaction [the compound results in increased expression of IL6 mRNA]] (PMID 23867654)
- Rotenone inhibits the reaction [Sodium Chloride inhibits the reaction [the compound results in increased expression of IL6 protein]] (PMID 23867654)
- Rutin inhibits the reaction [the compound results in increased expression of IL6 mRNA] (PMID 29743444)
- Rutin inhibits the reaction [the compound results in increased expression of IL6 protein] (PMID 29743444)
- S-allylcysteine inhibits the reaction [[the compound co-treated with Galactosamine] results in increased expression of IL6 protein] (PMID 32453893)
- salvianolic acid A inhibits the reaction [the compound results in increased expression of IL6 protein] (PMID 31654708)
- salvianolic acid A inhibits the reaction [the compound results in increased secretion of IL6 protein] (PMID 31654708)
- Saponins inhibits the reaction [the compound results in increased expression of IL6 protein] (PMID 26363199)
- SB 203580 inhibits the reaction [the compound results in increased expression of IL6 protein] (PMID 29906494)
- SB 203580 inhibits the reaction [the compound results in increased secretion of IL6 protein] (PMID 1970628)
- scutellarein tetramethyl ether inhibits the reaction [the compound results in increased expression of IL6 mRNA] (PMID 23535395)
- SENP6 protein inhibits the reaction [the compound results in increased secretion of IL6 protein] (PMID 26807181)
- septilin inhibits the reaction [the compound results in increased expression of IL6 protein] (PMID 20384571)
- sesamol inhibits the reaction [the compound results in increased secretion of IL6 protein] (PMID 30261164)
- [Shiga Toxin 2 co-treated with the compound] results in increased expression of IL6 mRNA (PMID 21731756)
- [Shiga Toxin 2 co-treated with the compound] results in increased secretion of IL6 protein (PMID 21731756)
- [Silicon Dioxide co-treated with the compound] results in increased expression of IL6 mRNA (PMID 22273745)
- [Silicon Dioxide co-treated with the compound] results in increased secretion of IL6 protein (PMID 22273745)
- Silymarin inhibits the reaction [[the compound co-treated with Galactosamine] results in increased expression of IL6 mRNA] (PMID 35691465)
- Silymarin inhibits the reaction [[the compound co-treated with Galactosamine] results in increased expression of IL6 protein] (PMID 35691465)
- Simvastatin inhibits the reaction [the compound results in increased expression of IL6 mRNA] (PMID 15665042, 17641834, 18504409)
- Simvastatin inhibits the reaction [the compound results in increased expression of IL6 protein] (PMID 17641834, 18504409)
- Simvastatin promotes the reaction [[the compound co-treated with TNF] results in increased expression of IL6 protein] (PMID 17729120)
- SN50 peptide inhibits the reaction [the compound results in increased expression of IL6 mRNA] (PMID 33377310)
- SN50 peptide inhibits the reaction [the compound results in increased expression of IL6 protein] (PMID 33377310)
- sodium arsenite inhibits the reaction [the compound results in increased expression of IL6 mRNA] (PMID 16243048)
- sodium arsenite inhibits the reaction [the compound results in increased secretion of IL6 protein] (PMID 16243048)
- sodium arsenite promotes the reaction [the compound results in increased expression of IL6 mRNA] (PMID 30635848)
- [sodium arsenite results in increased abundance of Arsenic] inhibits the reaction [the compound results in increased expression of IL6 mRNA] (PMID 33049506)
- Sodium Benzoate inhibits the reaction [the compound results in increased secretion of IL6 protein] (PMID 26706697)
- Sodium Chloride inhibits the reaction [the compound promotes the reaction [NFAT5 protein binds to IL6 promoter]] (PMID 23867654)
- Sodium Chloride inhibits the reaction [the compound results in increased expression of IL6 mRNA] (PMID 23867654)
- Sodium Chloride inhibits the reaction [the compound results in increased expression of IL6 protein] (PMID 23867654)
- sophocarpine inhibits the reaction [the compound results in increased secretion of IL6 protein] (PMID 21978812)
- sophoricoside inhibits the reaction [the compound results in increased expression of IL6 mRNA] (PMID 37741537)
- sophoricoside inhibits the reaction [the compound results in increased expression of IL6 protein] (PMID 37741537)
- STAT3 protein inhibits the reaction [prim-O-glucosylcimifugin inhibits the reaction [the compound results in increased expression of IL6 protein]] (PMID 28839360)
- Sterols inhibits the reaction [the compound results in increased expression of IL6 mRNA] (PMID 33631283)
- Sterols inhibits the reaction [the compound results in increased secretion of IL6 protein] (PMID 33631283)
- Stigmasterol inhibits the reaction [the compound results in increased expression of IL6 mRNA] (PMID 23535395)
- Suramin inhibits the reaction [the compound results in increased expression of IL6 protein] (PMID 24849676)
- tamibarotene inhibits the reaction [the compound results in increased expression of IL6] (PMID 9873234)
- Tamoxifen inhibits the reaction [Estriol affects the reaction [the compound results in increased expression of IL6 protein]] (PMID 8979148)
- Tamoxifen inhibits the reaction [the compound results in increased secretion of IL6 mRNA] (PMID 15953991)
- Tamoxifen inhibits the reaction [the compound results in increased secretion of IL6 protein] (PMID 15953991)
- tanshinone analog inhibits the reaction [the compound results in increased expression of IL6 protein] (PMID 29906494)
- t-butyloxycarbonyl-methionyl-leucyl-phenylalanine inhibits the reaction [resolvin D1 inhibits the reaction [the compound results in increased secretion of IL6 protein]] (PMID 21724996)
- TEAD2 protein promotes the reaction [the compound results in increased expression of IL6 protein] (PMID 21131441)
- terameprocol affects the reaction [the compound results in increased expression of IL6 protein] (PMID 19133137)
- Tetrachlorodibenzodioxin inhibits the reaction [[the compound binds to and results in increased activity of TLR4 protein] which results in increased secretion of IL6 protein] (PMID 21097750)
- Tetrachlorodibenzodioxin inhibits the reaction [the compound results in increased expression of IL6 mRNA] (PMID 14678569, 21131560)
- Tetrachlorodibenzodioxin inhibits the reaction [the compound results in increased expression of IL6 protein] (PMID 14678569, 21131560)
- Tetrachlorodibenzodioxin promotes the reaction [the compound results in increased expression of IL6 mRNA] (PMID 23999131)
- Tetrachlorodibenzodioxin promotes the reaction [the compound results in increased expression of IL6 protein] (PMID 20350561)
- Tetrahydropapaveroline inhibits the reaction [the compound results in increased expression of IL6 mRNA] (PMID 8186192)
- TF mRNA affects the reaction [[Monocrotaline co-treated with the compound] results in increased secretion of IL6 protein] (PMID 21327618)
- TGFB1 protein inhibits the reaction [the compound results in increased expression of IL6 mRNA] (PMID 21295571)
- Thiazolidines analog inhibits the reaction [the compound results in increased expression of IL6 protein] (PMID 24412305)
- TICAM2 affects the reaction [the compound results in increased expression of IL6 mRNA] (PMID 21494017)
- TICAM2 affects the reaction [the compound results in increased secretion of IL6 protein] (PMID 21494017)
- timosaponin BIII inhibits the reaction [the compound results in increased expression of IL6 mRNA] (PMID 30322157)
- timosaponin BIII inhibits the reaction [the compound results in increased expression of IL6 protein] (PMID 30322157)
- timosaponin B-II inhibits the reaction [the compound results in increased expression of and results in increased secretion of IL6 protein] (PMID 26540118)
- tizoxanide affects the reaction [the compound results in increased expression of IL6 mRNA] (PMID 38663798)
- TLR4 gene mutant form inhibits the reaction [the compound results in increased expression of IL6 mRNA] (PMID 22687552)
- TLR4 protein affects the reaction [the compound results in increased expression of IL6 protein] (PMID 31442584)
- TLR4 protein affects the reaction [the compound results in increased secretion of IL6 protein] (PMID 31654708)
- [TNFAIP3 gene mutant form results in increased susceptibility to the compound] which results in increased secretion of IL6 protein (PMID 24453940)
- TNFSF18 mutant form inhibits the reaction [the compound results in increased expression of IL6 protein] (PMID 21951872)
- tocotrienol, delta inhibits the reaction [the compound results in increased expression of IL6 mRNA] (PMID 22185406)
- tofacitinib inhibits the reaction [the compound results in increased expression of and results in increased secretion of IL6 protein] (PMID 21383241)
- Tosylphenylalanyl Chloromethyl Ketone inhibits the reaction [the compound results in increased expression of IL6 protein] (PMID 10814840, 15601679, 18706406)
- Tosylphenylalanyl Chloromethyl Ketone inhibits the reaction [manganese chloride promotes the reaction [the compound results in increased expression of IL6 protein]] (PMID 15601679)
- trans-sodium crocetinate inhibits the reaction [the compound results in increased expression of IL6 mRNA] (PMID 21925167)
- tricarbonyldichlororuthenium (II) dimer inhibits the reaction [the compound results in increased expression of IL6 mRNA] (PMID 33049506)
- tricarbonyldichlororuthenium (II) dimer inhibits the reaction [the compound results in increased secretion of IL6 protein] (PMID 33049506)
- Trichloroethylene inhibits the reaction [the compound results in increased expression of IL6 mRNA] (PMID 25026505)
- Trichloroethylene inhibits the reaction [the compound results in increased expression of IL6 protein] (PMID 25026505)
- trilobatin inhibits the reaction [the compound results in increased expression of IL6 mRNA] (PMID 25053100)
- trilobatin inhibits the reaction [the compound results in increased expression of IL6 protein] (PMID 25053100)
- trilobatin inhibits the reaction [the compound results in increased secretion of IL6 protein] (PMID 25053100)
- triptolide promotes the reaction [the compound results in increased expression of IL6 mRNA] (PMID 30633930)
- Triterpenes inhibits the reaction [the compound results in increased expression of IL6 protein] (PMID 25239868)

Compound: Lipopolysaccharides (MeSH D008070)
